Target: BPGM
Organism: Homo sapiens
Identifier: P07738
Protein name: Bisphosphoglycerate mutase

Regulation collected from pathway and interaction resources:
AR (Androgen receptor) regulates transcription of BPGM [HTRIdb; PMID 20610535]
Binding partners, no direction known: GAPDH [HPRD, SPIKE; PMID 9308888, 16713569]; PGAM2 [HINT, HuRI, IntAct; PMID 33961781, 32296183]

Intercellular roles and location: intracellular